Organism: Burkholderia pseudomallei (strain K96243)

Sub-pathway: L-kynurenine from L-tryptophan
Step 1 of 2: Tryptophan 2,3-dioxygenase, gene kynA (BPSL0846), UniProt Q63WP5, EC 1.13.11.11
  L-tryptophan + O2 = N-formyl-L-kynurenine [RHEA:24536]
  Cofactors: heme
  Evidence for the pathway: by sequence model
Step 2 of 2: Kynurenine formamidase, gene kynB (BPSL0848), UniProt Q63WP3, EC 3.5.1.9
  N-formyl-L-kynurenine + H2O = L-kynurenine + formate + H(+) [RHEA:13009]
  Cofactors: Zn(2+)
  Evidence for the pathway: by sequence model

Pathway: L-tryptophan degradation via kynurenine pathway (amino-acid degradation) in Burkholderia pseudomallei (strain K96243).
